Organism: Pseudomonas aeruginosa PAO1
Location: Unknown
General function: cell cycle

## Gene Ontology
Process: cell cycle

Protein: conserved hypothetical protein (PA3634); also called ybgQ